Curated chemical-gene interactions, Comparative Toxicogenomics Database (part 14 of 72)
Organism: Homo sapiens

- [[Gasoline co-treated with Ethanol] results in increased abundance of [the compound co-treated with Polycyclic Aromatic Hydrocarbons]] which results in decreased expression of CPA4 mRNA (PMID 29432896)
- [[Gasoline co-treated with isobutyl alcohol] results in increased abundance of [the compound co-treated with Polycyclic Aromatic Hydrocarbons]] which results in decreased expression of CPA4 mRNA (PMID 29432896)
- [Gasoline results in increased abundance of [the compound co-treated with Polycyclic Aromatic Hydrocarbons]] which results in decreased expression of CPA4 mRNA (PMID 29432896)
- [Vehicle Emissions results in increased abundance of the compound] which results in decreased expression of CPA4 mRNA (PMID 38156290)
- [Air Pollutants results in increased abundance of the compound] which results in increased expression of CPAMD8 mRNA (PMID 37586242)
- [[Vehicle Emissions results in increased abundance of Air Pollutants] which results in increased abundance of the compound] which results in increased expression of CPAP mRNA (PMID 29980036)
- [[Gasoline co-treated with 1-Butanol] results in increased abundance of [the compound co-treated with Polycyclic Aromatic Hydrocarbons]] which results in decreased expression of CPD mRNA (PMID 29432896)
- [[Gasoline co-treated with Ethanol] results in increased abundance of [the compound co-treated with Polycyclic Aromatic Hydrocarbons]] which results in decreased expression of CPD mRNA (PMID 29432896)
- [[Gasoline co-treated with isobutyl alcohol] results in increased abundance of [the compound co-treated with Polycyclic Aromatic Hydrocarbons]] which results in decreased expression of CPD mRNA (PMID 29432896)
- [Gasoline results in increased abundance of [the compound co-treated with Polycyclic Aromatic Hydrocarbons]] which results in decreased expression of CPD mRNA (PMID 29432896)
- [Air Pollutants results in increased abundance of the compound analog] which results in decreased expression of CPE mRNA (PMID 38156290)
- [Air Pollutants results in increased abundance of the compound] which results in decreased expression of CPEB1 mRNA (PMID 37586242)
- [Air Pollutants results in increased abundance of the compound] which results in decreased expression of CPED1 mRNA (PMID 37586242)
- [Air Pollutants results in increased abundance of the compound] which results in increased expression of CPLX1 mRNA (PMID 37586242)
- [Air Pollutants results in increased abundance of the compound analog] which results in decreased expression of CPM mRNA (PMID 38156290)
- [Air Pollutants results in increased abundance of the compound] which results in decreased expression of CPM mRNA (PMID 38156290)
- [Air Pollutants results in increased abundance of the compound] which results in decreased expression of CPNE3 mRNA (PMID 37586242)
- [Air Pollutants results in increased abundance of the compound] which results in decreased expression of CPOX mRNA (PMID 37586242)
- [Air Pollutants results in increased abundance of the compound] which results in decreased expression of CPPED1 mRNA (PMID 38156290)
- [Vehicle Emissions results in increased abundance of the compound] which results in decreased expression of CPS1 mRNA (PMID 36877189)
- [Air Pollutants results in increased abundance of the compound] which results in decreased expression of CPSF3 mRNA (PMID 37586242)
- [Vehicle Emissions results in increased abundance of the compound] which affects the expression of CPSF7 mRNA (PMID 36877189)
- [Air Pollutants results in increased abundance of the compound] which results in decreased expression of CPT1C mRNA (PMID 38156290)
- [[Gasoline co-treated with Ethanol] results in increased abundance of [the compound co-treated with Polycyclic Aromatic Hydrocarbons]] which results in increased expression of CPT2 mRNA (PMID 29432896)
- [Gasoline results in increased abundance of [the compound co-treated with Polycyclic Aromatic Hydrocarbons]] which results in increased expression of CPT2 mRNA (PMID 29432896)
- [Vehicle Emissions results in increased abundance of the compound] which results in increased expression of CPT2 mRNA (PMID 36877189)
- [Air Pollutants results in increased abundance of the compound] which results in decreased expression of CPVL mRNA (PMID 38156290)
- [[Gasoline co-treated with 1-Butanol] results in increased abundance of [the compound co-treated with Polycyclic Aromatic Hydrocarbons]] which results in increased expression of CPVL mRNA (PMID 29432896)
- [Gasoline results in increased abundance of [the compound co-treated with Polycyclic Aromatic Hydrocarbons]] which results in increased expression of CPVL mRNA (PMID 29432896)
- [Air Pollutants results in increased abundance of the compound analog] which results in decreased expression of CRABP2 mRNA (PMID 38156290)
- [Air Pollutants results in increased abundance of the compound] which results in decreased expression of CRABP2 mRNA (PMID 38156290)
- [Air Pollutants results in increased abundance of the compound] which results in increased expression of CRABP2 mRNA (PMID 37586242)
- [Air Pollutants results in increased abundance of the compound] which results in increased expression of CRACDL mRNA (PMID 37586242)
- [Air Pollutants results in increased abundance of the compound analog] which results in decreased expression of CRACR2B mRNA (PMID 38156290)
- [Air Pollutants results in increased abundance of the compound] which results in decreased expression of CRACR2B mRNA (PMID 38156290)
- [Air Pollutants results in increased abundance of the compound] which results in decreased expression of CRB3 mRNA (PMID 38200189)
- [Air Pollutants results in increased abundance of the compound] which results in increased expression of CRB3 mRNA (PMID 38156290)
- [Air Pollutants results in increased abundance of the compound] which affects the methylation of CRCP gene (PMID 38723642)
- 3,7-dimethyl-1-propargylxanthine inhibits the reaction [Polydeoxyribonucleotides inhibits the reaction [the compound results in decreased phosphorylation of CREB1 protein]] (PMID 32985769)
- [Gasoline results in increased abundance of [the compound co-treated with Polycyclic Aromatic Hydrocarbons]] which results in increased expression of CREB1 mRNA (PMID 29432896)
- Polydeoxyribonucleotides inhibits the reaction [the compound results in decreased phosphorylation of CREB1 protein] (PMID 32985769)
- [Air Pollutants results in increased abundance of the compound] which results in decreased expression of CREB3 mRNA (PMID 37586242)
- [[Gasoline co-treated with isobutyl alcohol] results in increased abundance of [the compound co-treated with Polycyclic Aromatic Hydrocarbons]] which results in decreased expression of CREB3L2 mRNA (PMID 29432896)
- [Air Pollutants results in increased abundance of the compound] which results in increased expression of CREB5 mRNA (PMID 38156290)
- [Air Pollutants results in increased abundance of the compound] which results in decreased expression of CREBL2 mRNA (PMID 37586242)
- 2-methyl-2H-pyrazole-3-carboxylic acid (2-methyl-4-o-tolylazophenyl)amide inhibits the reaction [the compound results in decreased expression of CREBZF mRNA] (PMID 28655636)
- [[Gasoline co-treated with 1-Butanol] results in increased abundance of [the compound co-treated with Polycyclic Aromatic Hydrocarbons]] which results in increased expression of CREG1 mRNA (PMID 29432896)
- [[Gasoline co-treated with Ethanol] results in increased abundance of [the compound co-treated with Polycyclic Aromatic Hydrocarbons]] which results in increased expression of CREG1 mRNA (PMID 29432896)
- [Air Pollutants results in increased abundance of the compound] which results in decreased expression of CRELD2 mRNA (PMID 37586242)
- [Air Pollutants results in increased abundance of the compound analog] which results in increased expression of CREM mRNA (PMID 38156290)
- [Air Pollutants results in increased abundance of the compound] which results in increased expression of CREM mRNA (PMID 38156290)
- [Air Pollutants results in increased abundance of the compound analog] which results in decreased expression of CRIM1 mRNA (PMID 38156290)
- [Air Pollutants results in increased abundance of the compound] which results in decreased expression of CRIM1 mRNA (PMID 37586242, 38156290)
- [Air Pollutants results in increased abundance of the compound analog] which results in decreased expression of CRIM1-DT mRNA (PMID 38156290)
- [Air Pollutants results in increased abundance of the compound] which results in decreased expression of CRIM1-DT mRNA (PMID 37586242, 38156290)
- [Air Pollutants results in increased abundance of the compound] which results in increased expression of CRIP1 mRNA (PMID 37586242)
- [Air Pollutants results in increased abundance of the compound analog] which results in decreased expression of CRIP2 mRNA (PMID 38156290)
- [Air Pollutants results in increased abundance of the compound] which results in decreased expression of CRIP2 mRNA (PMID 38156290)
- [Air Pollutants results in increased abundance of the compound] which results in decreased expression of CRIPT mRNA (PMID 37586242)
- [[Gasoline co-treated with isobutyl alcohol] results in increased abundance of [the compound co-treated with Polycyclic Aromatic Hydrocarbons]] which results in decreased expression of CRIPT mRNA (PMID 29432896)
- [Air Pollutants results in increased abundance of the compound] which results in decreased expression of CRISPLD1 mRNA (PMID 37586242)
- [[Gasoline co-treated with 1-Butanol] results in increased abundance of [the compound co-treated with Polycyclic Aromatic Hydrocarbons]] which results in increased expression of CRISPLD2 mRNA (PMID 29432896)
- [[Gasoline co-treated with isobutyl alcohol] results in increased abundance of [the compound co-treated with Polycyclic Aromatic Hydrocarbons]] which results in increased expression of CRISPLD2 mRNA (PMID 29432896)
- [Air Pollutants results in increased abundance of the compound analog] which results in decreased expression of CRLF1 mRNA (PMID 38156290)
- [Air Pollutants results in increased abundance of the compound] which results in decreased expression of CRLF1 mRNA (PMID 38156290)
- [Air Pollutants results in increased abundance of the compound] which results in increased expression of CRLF2 mRNA (PMID 37586242)
- [Air Pollutants results in increased abundance of the compound] which results in decreased expression of CRLF3 mRNA (PMID 37586242)
- [Air Pollutants results in increased abundance of the compound] which results in decreased expression of CRNKL1 mRNA (PMID 37586242)
- [Air Pollutants results in increased abundance of the compound] which results in decreased expression of CROCCP3 mRNA (PMID 38156290)
- [Air Pollutants results in increased abundance of the compound] which results in increased expression of CROCCP3 mRNA (PMID 37586242)
- [Air Pollutants results in increased abundance of the compound] which results in decreased expression of CROT mRNA (PMID 37586242)
- Wortmannin inhibits the reaction [the compound analog results in increased expression of CRP mRNA] (PMID 16263508)
- Wortmannin inhibits the reaction [the compound results in increased expression of CRP mRNA] (PMID 16263508)
- [Vehicle Emissions results in increased abundance of the compound] which results in decreased expression of CRTC1 mRNA (PMID 36877189)
- [Vehicle Emissions results in increased abundance of the compound] which results in increased expression of CRTC3 mRNA (PMID 36877189)
- [Air Pollutants results in increased abundance of the compound] which results in decreased expression of CRY1 mRNA (PMID 37586242)
- [Air Pollutants results in increased abundance of the compound] which results in increased expression of CRY1 mRNA (PMID 38156290)
- [Air Pollutants results in increased abundance of the compound] which results in decreased expression of CRYBA2 mRNA (PMID 38200189)
- [Air Pollutants results in increased abundance of the compound] which results in decreased expression of CRYBB3 mRNA (PMID 38200189)
- [Air Pollutants results in increased abundance of the compound] which results in increased expression of CRYBB3 mRNA (PMID 37586242)
- [Air Pollutants results in increased abundance of the compound] which results in decreased expression of CRYBG1 mRNA (PMID 37586242)
- [Air Pollutants results in increased abundance of the compound] which results in decreased expression of CRYBG3 mRNA (PMID 37586242)
- [Air Pollutants results in increased abundance of the compound] which results in increased expression of CRYGN mRNA (PMID 37586242)
- [Air Pollutants results in increased abundance of the compound] which results in decreased expression of CRYZ mRNA (PMID 37586242)
- [[Gasoline co-treated with 1-Butanol] results in increased abundance of [the compound co-treated with Polycyclic Aromatic Hydrocarbons]] which results in increased expression of CS mRNA (PMID 29432896)
- [Vehicle Emissions results in increased abundance of the compound] which results in decreased expression of CS mRNA (PMID 36877189)
- [Air Pollutants results in increased abundance of the compound] which results in increased expression of CSAD mRNA (PMID 37586242)
- [Vehicle Emissions results in increased abundance of the compound] which results in increased expression of CSAD mRNA (PMID 36877189)
- [Air Pollutants results in increased abundance of the compound] which results in increased expression of CSAG3 mRNA (PMID 37586242)
- [Air Pollutants results in increased abundance of the compound] which results in decreased expression of CSE1L mRNA (PMID 37586242)
- [Air Pollutants results in increased abundance of the compound analog] which results in decreased expression of CSF1 mRNA (PMID 38156290)
- [Air Pollutants results in increased abundance of the compound] which results in decreased expression of CSF1 mRNA (PMID 38156290)
- 1,3-dimethylthiourea inhibits the reaction [the compound results in increased secretion of CSF2 protein] (PMID 10645887)
- 2-(2-amino-3-methoxyphenyl)-4H-1-benzopyran-4-one inhibits the reaction [the compound results in increased secretion of CSF2 protein] (PMID 10645887, 19460412)
- 2-methyl-2H-pyrazole-3-carboxylic acid (2-methyl-4-o-tolylazophenyl)amide inhibits the reaction [the compound results in increased expression of CSF2 mRNA] (PMID 29753051)
- 3-(4-methylphenylsulfonyl)-2-propenenitrile inhibits the reaction [the compound results in increased expression of CSF2 mRNA] (PMID 29753051)
- Acetylcysteine inhibits the reaction [the compound analog results in increased secretion of CSF2 protein] (PMID 10645887)
- Acetylcysteine inhibits the reaction [the compound results in increased expression of CSF2 mRNA] (PMID 29753051)
- Acetylcysteine inhibits the reaction [the compound results in increased secretion of CSF2 protein] (PMID 10645887, 19460412)
- [[Air Pollutants results in increased abundance of the compound] co-treated with [TNF protein co-treated with IFNG protein]] results in increased secretion of CSF2 protein (PMID 32487172)
- [Air Pollutants results in increased abundance of the compound] which results in increased secretion of CSF2 protein (PMID 32487172)
- alpha-naphthoflavone inhibits the reaction [the compound results in increased expression of CSF2 mRNA] (PMID 20801209)
- Atorvastatin inhibits the reaction [the compound results in increased expression of CSF2 mRNA] (PMID 19482827)
- Atorvastatin inhibits the reaction [the compound results in increased expression of CSF2 protein] (PMID 19482827)
- Cycloheximide inhibits the reaction [the compound results in increased secretion of CSF2 protein] (PMID 10645887)
- Cytochalasin D inhibits the reaction [the compound results in increased secretion of CSF2 protein] (PMID 10645887)
- Dactinomycin inhibits the reaction [the compound results in increased secretion of CSF2 protein] (PMID 10645887)
- Deferoxamine inhibits the reaction [the compound results in increased expression of CSF2 mRNA] (PMID 20801209, 21703343)
- Genistein inhibits the reaction [the compound results in increased secretion of CSF2 protein] (PMID 10645887)
- N-(2(R)-2-(hydroxamidocarbonylmethyl)-4-methylpentanoyl)-L-tryptophan methylamide inhibits the reaction [the compound results in increased secretion of CSF2 protein] (PMID 22581348)
- the compound analog promotes the reaction [Histamine results in increased secretion of CSF2 protein] (PMID 10051702)
- prolinedithiocarbamate inhibits the reaction [the compound results in increased secretion of CSF2 protein] (PMID 10645887)
- pyrazolanthrone inhibits the reaction [the compound results in increased secretion of CSF2 protein] (PMID 19460412)
- RTKI cpd inhibits the reaction [the compound results in increased secretion of CSF2 protein] (PMID 19460412, 22581348)
- SB 203580 inhibits the reaction [the compound results in increased secretion of CSF2 protein] (PMID 10645887)
- TAPI-2 inhibits the reaction [the compound results in increased secretion of CSF2 protein] (PMID 22581348)
- [[Gasoline co-treated with 1-Butanol] results in increased abundance of [the compound co-treated with Polycyclic Aromatic Hydrocarbons]] which results in decreased expression of CSF2RA mRNA (PMID 29432896)
- [Air Pollutants results in increased abundance of the compound analog] which results in increased expression of CSF3 mRNA (PMID 38156290)
- [Air Pollutants results in increased abundance of the compound] which results in increased expression of CSF3 mRNA (PMID 38156290)
- CSF3 mRNA promotes the reaction [the compound results in increased expression of CXCL1 mRNA] (PMID 35798096)
- CSF3 mRNA promotes the reaction [the compound results in increased expression of CXCL8 mRNA] (PMID 35798096)
- CSF3 mRNA promotes the reaction [the compound results in increased expression of CXCL8 protein] (PMID 35798096)
- CSF3 mRNA promotes the reaction [the compound results in increased expression of IL1B mRNA] (PMID 35798096)
- CSF3 mRNA promotes the reaction [the compound results in increased expression of IL6 mRNA] (PMID 35798096)
- CSF3 mRNA promotes the reaction [the compound results in increased expression of IL6 protein] (PMID 35798096)
- CSF3 mRNA promotes the reaction [the compound results in increased expression of TNF mRNA] (PMID 35798096)
- CSF3 protein promotes the reaction [the compound results in increased phosphorylation of MAPK1 protein] (PMID 35798096)
- CSF3 protein promotes the reaction [the compound results in increased phosphorylation of MAPK3 protein] (PMID 35798096)
- MIR6515 mRNA inhibits the reaction [the compound results in increased expression of CSF3 mRNA] (PMID 35798096)
- MIR6515 mRNA inhibits the reaction [the compound results in increased expression of CSF3 protein] (PMID 35798096)
- [[Vehicle Emissions results in decreased abundance of the compound] which co-treated with Allergens] results in decreased expression of CSF3 mRNA (PMID 38851342)
- [[Vehicle Emissions results in decreased abundance of the compound] which co-treated with Allergens] results in increased expression of CSF3 mRNA (PMID 38851342)
- [Vehicle Emissions results in increased abundance of the compound] which results in increased expression of CSF3 mRNA (PMID 26039251)
- [Air Pollutants results in increased abundance of the compound analog] which results in decreased expression of CSF3R mRNA (PMID 38156290)
- [Air Pollutants results in increased abundance of the compound] which results in decreased expression of CSF3R mRNA (PMID 38156290)
- [Air Pollutants results in increased abundance of the compound] which results in decreased expression of CSGALNACT2 mRNA (PMID 37586242)
- [Air Pollutants results in increased abundance of the compound] which results in increased expression of CSGALNACT2 mRNA (PMID 38156290)
- [[Gasoline co-treated with 1-Butanol] results in increased abundance of [the compound co-treated with Polycyclic Aromatic Hydrocarbons]] which results in increased expression of CSK mRNA (PMID 29432896)
- [[Gasoline co-treated with Ethanol] results in increased abundance of [the compound co-treated with Polycyclic Aromatic Hydrocarbons]] which results in increased expression of CSK mRNA (PMID 29432896)
- [[Gasoline co-treated with isobutyl alcohol] results in increased abundance of [the compound co-treated with Polycyclic Aromatic Hydrocarbons]] which results in increased expression of CSK mRNA (PMID 29432896)
- [Gasoline results in increased abundance of [the compound co-treated with Polycyclic Aromatic Hydrocarbons]] which results in increased expression of CSK mRNA (PMID 29432896)
- [[Gasoline co-treated with 1-Butanol] results in increased abundance of [the compound co-treated with Polycyclic Aromatic Hydrocarbons]] which results in increased expression of CSNK1E mRNA (PMID 29432896)
- [[Gasoline co-treated with isobutyl alcohol] results in increased abundance of [the compound co-treated with Polycyclic Aromatic Hydrocarbons]] which results in increased expression of CSNK1E mRNA (PMID 29432896)
- [Vehicle Emissions results in increased abundance of the compound] which results in increased expression of CSNK2A1 mRNA (PMID 36877189)
- [Air Pollutants results in increased abundance of the compound analog] which results in decreased expression of CSPG4 mRNA (PMID 38156290)
- [Air Pollutants results in increased abundance of the compound] which results in decreased expression of CSPG4 mRNA (PMID 38156290)
- [Air Pollutants results in increased abundance of the compound] which results in increased expression of CSRNP1 mRNA (PMID 38156290)
- oxidized-L-alpha-1-palmitoyl-2-arachidonoyl-sn-glycero-3-phosphorylcholine promotes the reaction [the compound affects the expression of CSRNP1 mRNA] (PMID 17655762)
- the compound promotes the reaction [oxidized-L-alpha-1-palmitoyl-2-arachidonoyl-sn-glycero-3-phosphorylcholine affects the expression of CSRNP1 mRNA] (PMID 17655762)
- [Air Pollutants results in increased abundance of the compound] which results in increased expression of CSRNP2 mRNA (PMID 38156290)
- [Air Pollutants results in increased abundance of the compound] which results in decreased expression of CSRNP3 mRNA (PMID 38156290)
- [[Gasoline co-treated with 1-Butanol] results in increased abundance of [the compound co-treated with Polycyclic Aromatic Hydrocarbons]] which results in increased expression of CSRP1 mRNA (PMID 29432896)
- [Gasoline results in increased abundance of [the compound co-treated with Polycyclic Aromatic Hydrocarbons]] which results in increased expression of CSRP1 mRNA (PMID 29432896)
- [Air Pollutants results in increased abundance of the compound analog] which results in increased expression of CSRP1-AS1 mRNA (PMID 38156290)
- [Air Pollutants results in increased abundance of the compound] which results in increased expression of CSRP1-AS1 mRNA (PMID 38156290)
- [Air Pollutants results in increased abundance of the compound] which results in increased expression of CST1 mRNA (PMID 37586242)
- [[Gasoline co-treated with 1-Butanol] results in increased abundance of [the compound co-treated with Polycyclic Aromatic Hydrocarbons]] which results in increased expression of CST3 mRNA (PMID 29432896)
- [[Gasoline co-treated with Ethanol] results in increased abundance of [the compound co-treated with Polycyclic Aromatic Hydrocarbons]] which results in increased expression of CST3 mRNA (PMID 29432896)
- [Gasoline results in increased abundance of [the compound co-treated with Polycyclic Aromatic Hydrocarbons]] which results in increased expression of CST3 mRNA (PMID 29432896)
- [[Gasoline co-treated with 1-Butanol] results in increased abundance of [the compound co-treated with Polycyclic Aromatic Hydrocarbons]] which results in increased expression of CST6 mRNA (PMID 29432896)
- [Air Pollutants results in increased abundance of the compound] which results in decreased expression of CSTF2 mRNA (PMID 37586242)
- [Air Pollutants results in increased abundance of the compound] which results in decreased expression of CSTF2T mRNA (PMID 37586242)
- [[Gasoline co-treated with Ethanol] results in increased abundance of [the compound co-treated with Polycyclic Aromatic Hydrocarbons]] which results in decreased expression of CSTF3 mRNA (PMID 29432896)
- [Air Pollutants results in increased abundance of the compound] which results in increased expression of CTAG2 mRNA (PMID 37586242)
- [Air Pollutants results in increased abundance of the compound] which results in increased expression of CTBP1-DT mRNA (PMID 37586242)
- [Air Pollutants results in increased abundance of the compound] which results in decreased expression of CTBS mRNA (PMID 37586242)
- [Air Pollutants results in increased abundance of the compound] which results in decreased expression of CTDSP1 mRNA (PMID 38156290)
- [Air Pollutants results in increased abundance of the compound] which results in decreased expression of CTDSPL mRNA (PMID 38156290)
- [Air Pollutants results in increased abundance of the compound analog] which results in increased expression of CTH mRNA (PMID 38156290)
- [Air Pollutants results in increased abundance of the compound] which results in decreased expression of CTH mRNA (PMID 37586242)
- [Air Pollutants results in increased abundance of the compound] which results in increased expression of CTH mRNA (PMID 38156290)
- [Gasoline results in increased abundance of [the compound co-treated with Polycyclic Aromatic Hydrocarbons]] which results in increased expression of CTH mRNA (PMID 29432896)
- [Air Pollutants results in increased abundance of the compound] which results in decreased expression of CTHRC1 mRNA (PMID 37586242)
- [Air Pollutants results in increased abundance of the compound] which results in decreased expression of CTIF mRNA (PMID 38156290)
- [Air Pollutants results in increased abundance of the compound] which results in decreased expression of CTNNAL1 mRNA (PMID 37586242)
- [Air Pollutants results in increased abundance of the compound] which results in decreased expression of CTPS1 mRNA (PMID 37586242)
- [Air Pollutants results in increased abundance of the compound] which results in decreased expression of CTR9 mRNA (PMID 37586242)
- [Air Pollutants results in increased abundance of the compound] which results in decreased expression of CTSA mRNA (PMID 38200189)
- [Air Pollutants results in increased abundance of the compound] which results in decreased expression of CTSB mRNA (PMID 38156290)
- oxidized-L-alpha-1-palmitoyl-2-arachidonoyl-sn-glycero-3-phosphorylcholine promotes the reaction [the compound affects the expression of CTSB mRNA] (PMID 17655762)
- the compound promotes the reaction [oxidized-L-alpha-1-palmitoyl-2-arachidonoyl-sn-glycero-3-phosphorylcholine affects the expression of CTSB mRNA] (PMID 17655762)
- [Vehicle Emissions results in increased abundance of the compound] which results in increased expression of CTSB mRNA (PMID 36877189)
- [Air Pollutants results in increased abundance of the compound] which results in decreased expression of CTSC mRNA (PMID 37586242)
- [Air Pollutants results in increased abundance of the compound] which results in increased expression of CTSD mRNA (PMID 37586242)
- [Air Pollutants results in increased abundance of the compound] which results in increased expression of CTSE mRNA (PMID 37586242)
- [Air Pollutants results in increased abundance of the compound] which results in decreased expression of CTSF mRNA (PMID 38156290)
- [Air Pollutants results in increased abundance of the compound] which results in decreased expression of CTSG mRNA (PMID 38200189)
- [[Gasoline co-treated with 1-Butanol] results in increased abundance of [the compound co-treated with Polycyclic Aromatic Hydrocarbons]] which results in increased expression of CTSH mRNA (PMID 29432896)
- [[Gasoline co-treated with Ethanol] results in increased abundance of [the compound co-treated with Polycyclic Aromatic Hydrocarbons]] which results in increased expression of CTSH mRNA (PMID 29432896)
- [Gasoline results in increased abundance of [the compound co-treated with Polycyclic Aromatic Hydrocarbons]] which results in increased expression of CTSH mRNA (PMID 29432896)
- [Air Pollutants results in increased abundance of the compound analog] which results in decreased expression of CTSK mRNA (PMID 38156290)
- [Air Pollutants results in increased abundance of the compound] which results in decreased expression of CTSK mRNA (PMID 38156290)
- [Air Pollutants results in increased abundance of the compound analog] which results in increased expression of CTSL mRNA (PMID 38156290)
- [Air Pollutants results in increased abundance of [the compound co-treated with Nitrogen Dioxide]] which results in increased expression of CTSL mRNA (PMID 35091019)
- [Air Pollutants results in increased abundance of the compound] which results in decreased expression of CTSL mRNA (PMID 37586242)
- [Air Pollutants results in increased abundance of the compound] which results in increased expression of CTSL mRNA (PMID 38156290)
- [[Gasoline co-treated with 1-Butanol] results in increased abundance of [the compound co-treated with Polycyclic Aromatic Hydrocarbons]] which results in increased expression of CTSL mRNA (PMID 29432896)
- [[Gasoline co-treated with Ethanol] results in increased abundance of [the compound co-treated with Polycyclic Aromatic Hydrocarbons]] which results in increased expression of CTSL mRNA (PMID 29432896)
- [Vehicle Emissions results in increased abundance of the compound] which results in increased expression of CTSL mRNA (PMID 36877189)
- [Air Pollutants results in increased abundance of the compound] which results in decreased expression of CTSS mRNA (PMID 38156290)
- [Air Pollutants results in increased abundance of the compound] which results in decreased expression of CTSV mRNA (PMID 38156290)
- [[Vehicle Emissions results in increased abundance of the compound] which co-treated with Allergens] results in increased expression of CTTNBP2 mRNA (PMID 38851342)

Compound: Particulate Matter (MeSH D052638)
